Regulon: CGSSp9BS68_09107 regulon
Species: Streptococcus pneumoniae SP9-BS68
Database: Abasy Atlas

Targets (25):
- CGSSp9BS68_06320, fructose-1,6-bisphosphate aldolase, class II
- CGSSp9BS68_11085, hypothetical protein
- CGSSp9BS68_12057, CDP-diacylglycerol--glycerol-3-phosphate 3-phosphatidyltransferase
- CGSSp9BS68_02158, threonine dehydratase
- CGSSp9BS68_02133, acetolactate synthase catalytic subunit
- CGSSp9BS68_05220, branched-chain amino acid aminotransferase
- ligA, NAD-dependent DNA ligase LigA
- CGSSp9BS68_04345, F0F1 ATP synthase subunit A
- CGSSp9BS68_05240, pyrrolidone-carboxylate peptidase
- CGSSp9BS68_07087, hypothetical protein
- CGSSp9BS68_08357, hypothetical protein
- CGSSp9BS68_08332, branched-chain amino acid ABC transporter, amino acid-binding protein
- CGSSp9BS68_09107, transcriptional repressor CodY
- CGSSp9BS68_00947, oligopeptide ABC transporter, oligopeptide-binding protein AmiA
- CGSSp9BS68_08767, purine nucleoside phosphorylase, family protein 2
- CGSSp9BS68_02143, ketol-acid reductoisomerase
- CGSSp9BS68_09985, peptidase, U32 family protein
- CGSSp9BS68_07012, iron-compound ABC transporter, permease protein
- CGSSp9BS68_11715, glyceraldehyde-3-phosphate dehydrogenase, type I
- CGSSp9BS68_04043, aspartate-semialdehyde dehydrogenase
- CGSSp9BS68_06235, dipeptidase PepV
- CGSSp9BS68_05185, oligopeptide ABC transporter, oligopeptide-binding protein AliA
- CGSSp9BS68_03693, DNA-directed RNA polymerase subunit alpha
- CGSSp9BS68_09132, transcriptional repressor CodY
- dnaK, molecular chaperone DnaK
